Operon: yybN to yybJ operon
Species: Bacillus subtilis 168
Database: SubtiWiki

Genes in order:
1. yybN (BSU_40580): unknown
2. yybM (BSU_40590): unknown
3. yybL (BSU_40600): ABC transporter (permease)
4. yybK (BSU_40610): ABC transporter (membrane protein)
5. yybJ (BSU_40620): ABC transporter (ATP-binding protein)

Repressed by: dnaA, rok
Additional members of the walr bindome: walR
